Ortholog: fatty acid hydroxylase
KEGG ortholog K20620
Symbol: CYP81B1

[Functional classification]
- KEGG Orthology (KO) > Brite Hierarchies > Protein families: metabolism > Cytochrome P450
- Cytochrome P450 > Cytochrome P450, plant type > CYP81 family

[References]
- Cabello-Hurtado F et al. Cloning, expression in yeast, and functional characterization of CYP81B1, a plant cytochrome P450 that catalyzes in-chain hydroxylation of fatty acids. J Biol Chem 273:7260-7 (1998) PMID:9516419
